Type: protein
Organism: Homo sapiens

Targets:
1. [this protein] up-regulates the quantity of mRNA_capping (phenotype) by chemical modification (indirect). PMID 9512541
2. [this protein] up-regulates the quantity of messenger RNA (small molecule) by chemical modification. PMID 9512541

Regulator: RNGTT
Identifier: O60942
Protein name: mRNA-capping enzyme